Reaction: (4R)-hydroxysphinganine (MNXM1104918) = Ceramide II (MNXM729911) + H2O (WATER)
Not balanced or not checked.
Compounds:
- (4R)-hydroxysphinganine (MNXM1104918; chebi:64124), C18H40NO3, charge 1, SMILES CCCCCCCCCCCCCC[C@@H](O)[C@@H](O)[C@@H]([NH3+])CO
- Ceramide II (MNXM729911; seedM:cpd08927), C19H38NO4*, charge 0, SMILES [*]C(=O)N[C@@H](CO)[C@H](O)[C@H](O)CCCCCCCCCCCCCC
- H2O (WATER; mnx:WATER), H2O, charge 0, SMILES [H]O[H]

The same reaction in each source database:
- ModelSEED: H2O + Ceramide II = Phytosphingosine

Names: Alkaline ceramidase YDC1; YDC1_2

Source identifiers: ModelSEED rxn13175
MetaNetX MNXR137406
